ATP1B1 (Homo sapiens): relations recorded in Recon X
These relations were computed from reaction records, so a cited paper may support only one of the underlying steps.

ATP1B1 catalyses a step that follows the step catalysed by CLTRN [PMID 8833915, 9159180, 10456317, 15632147, 18195088, 18400692 and 2 more]; RRM1 [PMID 1324004, 2206910, 8833915, 9159180, 10456317, 12719981 and 5 more]; RRM2 [PMID 1324004, 2206910, 8833915, 9159180, 10456317, 12719981 and 5 more]; RRM2B [PMID 1324004, 2206910, 8833915, 9159180, 10456317, 12719981 and 5 more]; SLC10A2 [PMID 2430951, 2477373, 2559024, 2838329, 6469982, 7592981 and 19 more]; SLC12A1 [PMID 2430951, 2477373, 2559024, 2838329, 7629105, 8640224 and 15 more]; SLC12A3 [PMID 2430951, 2477373, 2559024, 2838329, 8528245, 8670281 and 14 more]; SLC12A4 [PMID 2430951, 2477373, 2559024, 2838329, 8663127, 8798450 and 19 more]; SLC12A5 [PMID 2430951, 2477373, 2559024, 2838329, 8663127, 8798450 and 19 more]; SLC12A6 [PMID 2430951, 2477373, 2559024, 2838329, 8663127, 8798450 and 19 more]; SLC12A7 [PMID 2430951, 2477373, 2559024, 2838329, 8663127, 8798450 and 19 more]; SLC13A1 [PMID 2430951, 2477373, 2559024, 2838329, 8798450, 8833915 and 14 more]; SLC13A2 [PMID 2430951, 2477373, 2559024, 2838329, 8798450, 8833915 and 14 more]; SLC13A3 [PMID 2430951, 2477373, 2559024, 2838329, 8798450, 8833915 and 12 more]; SLC13A4 [PMID 2430951, 2477373, 2559024, 2838329, 8798450, 8833915 and 13 more]; SLC13A5 [PMID 2430951, 2477373, 2559024, 2838329, 8798450, 8833915 and 14 more]; SLC17A1 [PMID 2078500, 2430951, 2477373, 2559024, 2838329, 8288239 and 26 more]; SLC17A2 [PMID 8815811, 8833915, 9159180, 10456317, 12750889, 12759754 and 1 more]; SLC17A3 [PMID 8815811, 8833915, 9159180, 10456317, 12750889, 12759754 and 1 more]; SLC17A4 [PMID 8815811, 8833915, 9159180, 10456317, 12750889, 12759754 and 1 more]; SLC1A1 [PMID 2430951, 2477373, 2559024, 2838329, 7521911, 7791878 and 19 more]; SLC1A2 [PMID 2430951, 2477373, 2559024, 2838329, 7521911, 7791878 and 18 more]; SLC1A4 [PMID 8833915, 9159180, 10456317, 11824937, 14502423, 14530974]; SLC1A5 [PMID 8702519, 8833915, 9159180, 10456317, 14530974]; SLC1A6 [PMID 2430951, 2477373, 2559024, 2838329, 7521911, 7791878 and 18 more].
ATP1B1 catalyses a step that follows the step catalysed by SLC1A7 [PMID 2430951, 2477373, 2559024, 2838329, 7521911, 7791878 and 18 more]; SLC20A1 [PMID 2078500, 2430951, 2477373, 2559024, 2838329, 8041748 and 28 more]; SLC22A5 [PMID 2430951, 2477373, 2559024, 2838329, 8798450, 8833915 and 26 more]; SLC23A1 [PMID 2430951, 2477373, 2559024, 2838329, 8798450, 8833915 and 18 more]; SLC24A2 [PMID 2430951, 2477373, 2559024, 2838329, 8798450, 8833915 and 19 more]; SLC24A3 [PMID 2430951, 2477373, 2559024, 2838329, 8798450, 8833915 and 19 more]; SLC25A20 [PMID 8833915, 9159180, 10456317, 10823827]; SLC27A2 [PMID 8833915, 9159180, 10456317, 10479480, 12856180, 15522816]; SLC27A3 [PMID 8833915, 9159180, 9878842, 10456317, 12856180, 15522816]; SLC27A4 [PMID 8833915, 9159180, 9878842, 10456317, 12856180, 15522816]; SLC27A5 [PMID 8833915, 9159180, 10456317, 10479480, 12856180, 15522816]; SLC28A2 [PMID 2430951, 2477373, 2559024, 2838329, 8798450, 8833915 and 21 more]; SLC28A3 [PMID 2430951, 2477373, 2559024, 2838329, 8798450, 8833915 and 20 more]; SLC34A2 [PMID 2078500, 2430951, 2477373, 2559024, 2838329, 8288239 and 29 more]; SLC34A3 [PMID 2078500, 2430951, 2477373, 2559024, 2838329, 8288239 and 26 more]; SLC38A1 [PMID 1348489, 1376926, 2430951, 2477373, 2559024, 2838329 and 25 more]; SLC38A2 [PMID 1348489, 2430951, 2477373, 2559024, 2838329, 7534987 and 25 more]; SLC38A3 [PMID 2430951, 2477373, 2559024, 2838329, 8798450, 8833915 and 14 more]; SLC38A4 [PMID 1348489, 1376926, 7534987, 8833915, 8954799, 9159180 and 12 more]; SLC38A5 [PMID 2430951, 2477373, 2559024, 2838329, 8798450, 8833915 and 14 more]; SLC3A1 [PMID 8833915, 9159180, 10456317, 14770310]; SLC3A2 [PMID 1348489, 1376926, 2430951, 2477373, 2559024, 2838329 and 27 more]; SLC4A10 [PMID 2430951, 2477373, 2559024, 2838329, 8798450, 8833915 and 13 more]; SLC4A7 [PMID 8833915, 9159180, 10456317, 10993873, 11875267, 14722772]; SLC4A8 [PMID 2430951, 2477373, 2559024, 2838329, 8798450, 8833915 and 14 more].
ATP1B1 catalyses a step that follows the step catalysed by SLC5A1 [PMID 1372904, 1415574, 2430951, 2477373, 2490366, 2559024 and 35 more]; SLC5A10 [PMID 1372904, 1415574, 2430951, 2477373, 2559024, 2838329 and 20 more]; SLC5A11 [PMID 1372904, 2430951, 2477373, 2559024, 2838329, 7537337 and 19 more]; SLC5A12 [PMID 1372904, 1415574, 2430951, 2477373, 2559024, 2838329 and 20 more]; SLC5A2 [PMID 1372904, 1415574, 2430951, 2477373, 2559024, 2838329 and 24 more]; SLC5A3 [PMID 1372904, 1415574, 2430951, 2477373, 2490366, 2559024 and 30 more]; SLC5A5 [PMID 1372904, 2430951, 2477373, 2490366, 2559024, 2838329 and 25 more]; SLC5A7 [PMID 2430951, 2477373, 2559024, 2838329, 8798450, 8833915 and 13 more]; SLC5A9 [PMID 1372904, 1415574, 2430951, 2477373, 2559024, 2838329 and 24 more]; SLC6A1 [PMID 2387399, 2430951, 2477373, 2559024, 2838329, 7874447 and 15 more]; SLC6A11 [PMID 2387399, 2430951, 2477373, 2559024, 2838329, 7874447 and 17 more]; SLC6A12 [PMID 2430951, 2477373, 2559024, 2838329, 7589472, 7945388 and 15 more]; SLC6A13 [PMID 2387399, 2430951, 2477373, 2559024, 2838329, 7874447 and 15 more]; SLC6A14 [PMID 1348489, 1376926, 2430951, 2477373, 2559024, 2838329 and 30 more]; SLC6A2 [PMID 2008212, 2430951, 2477373, 2559024, 2838329, 8798450 and 13 more]; SLC6A20 [PMID 2430951, 2477373, 2559024, 2838329, 8798450, 8833915 and 15 more]; SLC6A3 [PMID 2430951, 2477373, 2559024, 2838329, 8798450, 8833915 and 12 more]; SLC6A4 [PMID 2430951, 2477373, 2559024, 2838329, 7681602, 8798450 and 14 more]; SLC6A5 [PMID 2430951, 2477373, 2559024, 2838329, 8183239, 8798450 and 14 more]; SLC6A6 [PMID 1324004, 2206910, 2430951, 2477373, 2559024, 2838329 and 18 more]; SLC6A7 [PMID 2430951, 2477373, 2559024, 2838329, 7651355, 7945388 and 14 more]; SLC6A8 [PMID 2430951, 2477373, 2559024, 2838329, 7945388, 7953292 and 14 more]; SLC7A1 [PMID 1348489, 1376926, 7534987, 8833915, 8954799, 9159180 and 12 more]; SLC7A2 [PMID 1348489, 1376926, 7534987, 8833915, 8954799, 9159180 and 12 more]; SLC7A3 [PMID 1348489, 1376926, 7534987, 8833915, 8954799, 9159180 and 12 more].
ATP1B1 catalyses a step that follows the step catalysed by SLC7A5 [PMID 8833915, 9159180, 10456317, 14770309, 14770310]; SLC7A6 [PMID 2430951, 2477373, 2559024, 2838329, 8798450, 8833915 and 16 more]; SLC7A7 [PMID 2430951, 2477373, 2559024, 2838329, 8798450, 8833915 and 15 more]; SLC7A9 [PMID 8833915, 9159180, 10456317, 12811560]; SLC8A2 [PMID 1374913, 2430951, 2477373, 2484986, 2559024, 2838329 and 16 more]; SLC9A1 [PMID 2430951, 2477373, 2536298, 2559024, 2581505, 2838329 and 20 more]; SLC9A2 [PMID 2430951, 2477373, 2536298, 2559024, 2581505, 2838329 and 20 more]; SLC9A3 [PMID 2430951, 2477373, 2536298, 2559024, 2581505, 2838329 and 20 more]; SLC9A4 [PMID 2430951, 2477373, 2536298, 2559024, 2581505, 2838329 and 20 more]; SLC9A7 [PMID 8833915, 9159180, 10456317, 11279194, 15522866]; SLC9A8 [PMID 8833915, 9159180, 10456317, 11279194, 15522866].
ATP1B1 catalyses a step that precedes the step catalysed by CLTRN [PMID 8833915, 9159180, 10456317, 15632147, 18195088, 18400692 and 2 more]; RRM1 [PMID 1324004, 2206910, 8833915, 9159180, 10456317, 12719981 and 5 more]; RRM2 [PMID 1324004, 2206910, 8833915, 9159180, 10456317, 12719981 and 5 more]; RRM2B [PMID 1324004, 2206910, 8833915, 9159180, 10456317, 12719981 and 5 more]; SLC10A2 [PMID 2430951, 2477373, 2559024, 2838329, 6469982, 7592981 and 19 more]; SLC12A1 [PMID 2430951, 2477373, 2559024, 2838329, 7629105, 8640224 and 17 more]; SLC12A3 [PMID 2430951, 2477373, 2559024, 2838329, 8528245, 8670281 and 16 more]; SLC12A4 [PMID 2430951, 2477373, 2559024, 2838329, 8663127, 8798450 and 19 more]; SLC12A5 [PMID 2430951, 2477373, 2559024, 2838329, 8663127, 8798450 and 19 more]; SLC12A6 [PMID 2430951, 2477373, 2559024, 2838329, 8663127, 8798450 and 20 more]; SLC12A7 [PMID 2430951, 2477373, 2559024, 2838329, 8663127, 8798450 and 19 more]; SLC13A1 [PMID 2430951, 2477373, 2559024, 2838329, 8798450, 8833915 and 14 more]; SLC13A2 [PMID 2430951, 2477373, 2559024, 2838329, 8798450, 8833915 and 14 more]; SLC13A3 [PMID 2430951, 2477373, 2559024, 2838329, 8798450, 8833915 and 12 more]; SLC13A4 [PMID 2430951, 2477373, 2559024, 2838329, 8798450, 8833915 and 13 more]; SLC13A5 [PMID 2430951, 2477373, 2559024, 2838329, 8798450, 8833915 and 14 more]; SLC17A1 [PMID 2078500, 2430951, 2477373, 2559024, 2838329, 8288239 and 26 more]; SLC17A2 [PMID 8815811, 8833915, 9159180, 10456317, 12750889, 12759754 and 1 more]; SLC17A3 [PMID 8815811, 8833915, 9159180, 10456317, 12750889, 12759754 and 1 more]; SLC17A4 [PMID 8815811, 8833915, 9159180, 10456317, 12750889, 12759754 and 1 more]; SLC1A1 [PMID 2430951, 2477373, 2559024, 2838329, 7521911, 7791878 and 22 more]; SLC1A2 [PMID 2430951, 2477373, 2559024, 2838329, 7521911, 7791878 and 18 more]; SLC1A4 [PMID 8833915, 9159180, 10456317, 11824937, 14502423, 14530974]; SLC1A5 [PMID 8702519, 8833915, 9159180, 10456317, 14530974]; SLC1A6 [PMID 2430951, 2477373, 2559024, 2838329, 7521911, 7791878 and 18 more].
ATP1B1 catalyses a step that precedes the step catalysed by SLC1A7 [PMID 2430951, 2477373, 2559024, 2838329, 7521911, 7791878 and 18 more]; SLC20A1 [PMID 2078500, 2430951, 2477373, 2559024, 2838329, 8041748 and 28 more]; SLC22A5 [PMID 2430951, 2477373, 2559024, 2838329, 8798450, 8833915 and 31 more]; SLC23A1 [PMID 2430951, 2477373, 2559024, 2838329, 8798450, 8833915 and 18 more]; SLC24A2 [PMID 2430951, 2477373, 2559024, 2838329, 8798450, 8833915 and 19 more]; SLC24A3 [PMID 2430951, 2477373, 2559024, 2838329, 8798450, 8833915 and 19 more]; SLC25A20 [PMID 8833915, 9159180, 10456317, 10823827]; SLC27A2 [PMID 8833915, 9159180, 10456317, 10479480, 12856180, 15522816]; SLC27A3 [PMID 8833915, 9159180, 9878842, 10456317, 12856180, 15522816]; SLC27A4 [PMID 8833915, 9159180, 9878842, 10456317, 12856180, 15522816]; SLC27A5 [PMID 8833915, 9159180, 10456317, 10479480, 12856180, 15522816]; SLC28A2 [PMID 2430951, 2477373, 2559024, 2838329, 8798450, 8833915 and 21 more]; SLC28A3 [PMID 2430951, 2477373, 2559024, 2838329, 8798450, 8833915 and 20 more]; SLC34A2 [PMID 2078500, 2430951, 2477373, 2559024, 2838329, 8288239 and 32 more]; SLC34A3 [PMID 2078500, 2430951, 2477373, 2559024, 2838329, 8288239 and 28 more]; SLC38A1 [PMID 1348489, 1376926, 2430951, 2477373, 2559024, 2838329 and 25 more]; SLC38A2 [PMID 1348489, 2430951, 2477373, 2559024, 2838329, 7534987 and 25 more]; SLC38A3 [PMID 2430951, 2477373, 2559024, 2838329, 8798450, 8833915 and 14 more]; SLC38A4 [PMID 1348489, 1376926, 7534987, 8833915, 8954799, 9159180 and 12 more]; SLC38A5 [PMID 2430951, 2477373, 2559024, 2838329, 8798450, 8833915 and 14 more]; SLC3A1 [PMID 8833915, 9159180, 10456317, 14770310]; SLC3A2 [PMID 1348489, 1376926, 2430951, 2477373, 2559024, 2838329 and 31 more]; SLC4A10 [PMID 2430951, 2477373, 2559024, 2838329, 8798450, 8833915 and 13 more]; SLC4A7 [PMID 8833915, 9159180, 10456317, 10993873, 11875267, 14722772]; SLC4A8 [PMID 2430951, 2477373, 2559024, 2838329, 8798450, 8833915 and 14 more].
ATP1B1 catalyses a step that precedes the step catalysed by SLC5A1 [PMID 1372904, 1415574, 2430951, 2477373, 2490366, 2559024 and 37 more]; SLC5A10 [PMID 1372904, 1415574, 2430951, 2477373, 2559024, 2838329 and 20 more]; SLC5A11 [PMID 1372904, 2430951, 2477373, 2559024, 2838329, 7537337 and 19 more]; SLC5A12 [PMID 1372904, 1415574, 2430951, 2477373, 2559024, 2838329 and 20 more]; SLC5A2 [PMID 1372904, 1415574, 2430951, 2477373, 2559024, 2838329 and 25 more]; SLC5A3 [PMID 1372904, 1415574, 2430951, 2477373, 2490366, 2559024 and 30 more]; SLC5A5 [PMID 1372904, 2430951, 2477373, 2490366, 2559024, 2838329 and 28 more]; SLC5A7 [PMID 2430951, 2477373, 2559024, 2838329, 8798450, 8833915 and 14 more]; SLC5A9 [PMID 1372904, 1415574, 2430951, 2477373, 2559024, 2838329 and 24 more]; SLC6A1 [PMID 2387399, 2430951, 2477373, 2559024, 2838329, 7874447 and 15 more]; SLC6A11 [PMID 2387399, 2430951, 2477373, 2559024, 2838329, 7874447 and 17 more]; SLC6A12 [PMID 2430951, 2477373, 2559024, 2838329, 7589472, 7945388 and 15 more]; SLC6A13 [PMID 2387399, 2430951, 2477373, 2559024, 2838329, 7874447 and 15 more]; SLC6A14 [PMID 1348489, 1376926, 2430951, 2477373, 2559024, 2838329 and 32 more]; SLC6A2 [PMID 2008212, 2430951, 2477373, 2559024, 2838329, 8798450 and 14 more]; SLC6A20 [PMID 2430951, 2477373, 2559024, 2838329, 8798450, 8833915 and 16 more]; SLC6A3 [PMID 2430951, 2477373, 2559024, 2838329, 8798450, 8833915 and 14 more]; SLC6A4 [PMID 2430951, 2477373, 2559024, 2838329, 7681602, 8798450 and 14 more]; SLC6A5 [PMID 2430951, 2477373, 2559024, 2838329, 8183239, 8798450 and 15 more]; SLC6A6 [PMID 1324004, 2206910, 2430951, 2477373, 2559024, 2838329 and 18 more]; SLC6A7 [PMID 2430951, 2477373, 2559024, 2838329, 7651355, 7945388 and 14 more]; SLC6A8 [PMID 2430951, 2477373, 2559024, 2838329, 7945388, 7953292 and 14 more]; SLC7A1 [PMID 1348489, 1376926, 7534987, 8833915, 8954799, 9159180 and 12 more]; SLC7A2 [PMID 1348489, 1376926, 7534987, 8833915, 8954799, 9159180 and 12 more]; SLC7A3 [PMID 1348489, 1376926, 7534987, 8833915, 8954799, 9159180 and 12 more].
ATP1B1 catalyses a step that precedes the step catalysed by SLC7A5 [PMID 8833915, 9159180, 10456317, 14770309, 14770310]; SLC7A6 [PMID 2430951, 2477373, 2559024, 2838329, 8798450, 8833915 and 16 more]; SLC7A7 [PMID 2430951, 2477373, 2559024, 2838329, 8798450, 8833915 and 19 more]; SLC7A9 [PMID 8833915, 9159180, 10456317, 12811560]; SLC8A2 [PMID 1374913, 2430951, 2477373, 2484986, 2559024, 2838329 and 16 more]; SLC9A1 [PMID 2430951, 2477373, 2536298, 2559024, 2581505, 2838329 and 20 more]; SLC9A2 [PMID 2430951, 2477373, 2536298, 2559024, 2581505, 2838329 and 20 more]; SLC9A3 [PMID 2430951, 2477373, 2536298, 2559024, 2581505, 2838329 and 20 more]; SLC9A4 [PMID 2430951, 2477373, 2536298, 2559024, 2581505, 2838329 and 20 more]; SLC9A7 [PMID 8833915, 9159180, 10456317, 11279194, 15522866]; SLC9A8 [PMID 8833915, 9159180, 10456317, 11279194, 15522866].
ATP1B1 controls transport of the chemical Sodium [PMID 8833915, 9159180, 10456317]; potassium(1+) [PMID 2430951, 2477373, 2559024, 2838329, 8798450, 8833915 and 10 more].
ATP1B1 is in a complex with ATP1A1 [PMID 14681455, 18075585, 19542013, 21228272, 25772291, 35803952 and 1 more]; ATP1A2; ATP1A3; ATP1A4.